Organism: Rhizobium meliloti (strain 1021) (Ensifer meliloti) (Sinorhizobium meliloti)

Member: UDP-glucose 4-epimerase, gene exoB (RB1065), UniProt P26503, EC 5.1.3.2
  UDP-alpha-D-glucose = UDP-alpha-D-galactose [RHEA:22168]
  Cofactors: NAD(+)

Pathway: galactose metabolism (carbohydrate metabolism) in Rhizobium meliloti (strain 1021) (Ensifer meliloti) (Sinorhizobium meliloti).
